Caption: Sec14 coordinates lipid metabolism with membrane trafficking. A lipid-regulated vesicle formation pathway is shown. This pathway features diacylglycerol (DAG) and PtdIns-4-P as pro-exocytotic lipids, and its activity is sensitive to flux through the DAG-consuming cytidine-diphosphate (CDP)-choline pathway. Sec14 senses flux by binding newly synthesized PtdCho and thereby becomes activated for initiating heterotypic exchange reactions at the expense of futile PtdIns homotypic exchange reactions. Sec14-mediated heterotypic exchange reactions stimulate PtdIns-4-phosphate production by PtdIns 4-OH kinase. Negative regulators of Sec14p-dependent vesicle budding pathways are highlighted in red -- including the proteins identified by loss-of-function ‘bypass Sec14p’ mutations (enzymes of the CDP-choline PtdCho biosynthetic pathway, the Sac1 PtdIns-4-phosphatase, the sterol and PtdIns-4-P binding protein Kes1p). Positive regulators of Sec14p-dependent vesicle biogenesis pathways are highlighted in blue. The two opposing pathways are regulated by Sec14-mediated heterotypic PtdCho/PtdIns exchange (purple).
Paper: Thoughts on Sec14-like Nanoreactors and Phosphoinositide Signaling. Vytas A. Bankaitis, et al. Adv Biol Regul. ;52(1):115-121. PMC3395025, F1
Pathway figure: Sec14 coordinates lipid metabolism with membrane trafficking
